ptxS regulon
Pseudomonas aeruginosa PAO1, Abasy Atlas

Regulator gene: PA2259, transcriptional regulator PtxS

Activated targets (5):
- kguT (PA2262), 2-ketogluconate transporter: strong evidence
- kguE (PA2260), hypothetical protein: strong evidence
- kguD (PA2263), 2-hydroxyacid dehydrogenase: strong evidence
- kguK (PA2261), 2-ketogluconate kinase: strong evidence
- PA2265, gluconate dehydrogenase: strong evidence

Repressed targets (1):
- ptxR (PA2258), transcriptional regulator PtxR: strong evidence
